Binding of microtubule stabilizing agents (MSA) to microtubules
Key event 1580, AOP-Wiki

Level of organisation: Molecular
Downstream events: Disturbance in microtubule dynamic instability

Part of:
- Microtubule interacting drugs lead to peripheral neuropathy (AOP 279, as molecular initiating event)

How it works:
MSAs bind to polymerized tubulin. [1, 2] In several studies, MSAs were shown to inhibit cell proliferation and possess antineoplastic activity. [3-9] The taxane pocket found on the β-subunit of tubulin dimers was identified as the binding site for taxol and other MSAs like the above mentioned epothilones. [6-8, 10-20] Binding of MSAs is reversible. [6-8, 13-15]

How it is measured or detected:
- Electron microscopy of tannin-embedded tubulin crystals stabilized with taxol. Projection density maps were created from the electron microscopy data and further processed to difference maps of tubulin to visualize the binding site of taxol in polymerized tubulin [12, 16]
- Direct photolabeling of tubulin with radiolabelled [ 3 H]taxol [13], and [ 3 H]taxoid-derivatives to identify binding sites of taxol in tubulin [10, 11, 14, 15, 18]
- Mapping studies: Tubulin is photolabelled with [ 3 H]taxoid-derivatives. To identify the photoincorporation site, the labelled complex is then digested by formic acid or CNBr in combination with either clostripain or trypsin. The obtained peptide fragments are analysed via reverse phase HPLC and the radioactive peak is sequenced. [14, 15, 18]
- X-ray crystallography [17]
- NMR studies [20] and solid-state rotational echo double-resonance (REDOR) NMR [19] to determine the orientation of microtubule-bound taxol
- Fluorescence energy transfer (FRET) spectroscopy to determine the conformation of microtubule-bound taxol [19]

References:
1. Manfredi, J.J., J. Parness, and S.B. Horwitz, Taxol binds to cellular microtubules. The Journal of Cell Biology, 1982. 94(3): p. 688-696. Confidential
2. Parness, J. and S. Horwitz, Taxol binds to polymerized tubulin in vitro. The Journal of Cell Biology, 1981. 91(2): p. 479-487.
3. Riondel, J., et al., Therapeutic response to taxol of six human tumors xenografted into nude mice. Cancer Chemotherapy and Pharmacology, 1986. 17(2): p. 137-142.
4. Wani, M.C., et al., Plant antitumor agents. VI. Isolation and structure of taxol, a novel antileukemic and antitumor agent from Taxus brevifolia. Journal of the American Chemical Society, 1971. 93(9): p. 2325-2327.
5. Schiff, P.B., J. Fant, and S.B. Horwitz, Promotion of microtubule assembly in vitro by taxol. Nature, 1979. 277(5698): p. 665-667.
6. Bollag, D.M., et al., Epothilones, a New Class of Microtubule-stabilizing Agents with a Taxol-like Mechanism of Action. Cancer Research, 1995. 55(11): p. 2325-2333.
7. Hung, D.T., J. Chen, and S.L. Schreiber, (+)-Discodermolide binds to microtubules in stoichiometric ratio to tubulin dimers, blocks taxol binding and results in mitotic arrest. Chemistry & Biology, 1996. 3(4): p. 287-293.
8. Kowalski, R.J., et al., The Microtubule-Stabilizing Agent Discodermolide Competitively Inhibits the Binding of Paclitaxel (Taxol) to Tubulin Polymers, Enhances Tubulin Nucleation Reactions More Potently than Paclitaxel, and Inhibits the Growth of Paclitaxel-Resistant Cells. Molecular Pharmacology, 1997. 52(4): p. 613-622.
9. ter Haar, E., et al., Discodermolide, A Cytotoxic Marine Agent That Stabilizes Microtubules More Potently Than Taxol. Biochemistry, 1996. 35(1): p. 243-250.
10. Combeau, C., et al., Predominant Labeling of. beta.-over. alpha.-Tubulin from Porcine Brain by a Photoactivatable Taxoid Derivative. Biochemistry, 1994. 33(21): p. 6676-6683. Confidential
11. Dasgupta, D., et al., Synthesis of a photoaffinity taxol analog and its use in labeling tubulin. Journal of medicinal chemistry, 1994. 37(18): p. 2976-2980.
12. Nogales, E., S.G. Wolf, and K.H. Downing, Structure of the αβ tubulin dimer by electron crystallography. Nature, 1998. 391: p. 199.
13. Rao, S., S.B. Horwitz, and I. Ringel, Direct Photoaffinity Labeling of Tubulin With Taxol. JNCI: Journal of the National Cancer Institute, 1992. 84(10): p. 785-788.
14. Rao, S., et al., 3'-(p-azidobenzamido)taxol photolabels the N-terminal 31 amino acids of beta-tubulin. Journal of Biological Chemistry, 1994. 269(5): p. 3132-3134.
15. Rao, S., et al., Characterization of the Taxol Binding Site on the Microtubule 2-(m-AZIDOBENZOYL) TAXOL PHOTOLABELS A PEPTIDE (AMINO ACIDS 217-231) of β-TUBULIN. Journal of Biological Chemistry, 1995. 270(35): p. 20235-20238.
16. Nogales, E., et al., Structure of tubulin at 6.5 Å and location of the taxol-binding site. Nature, 1995. 375(6530): p. 424-427.
17. Prota, A.E., et al., Molecular mechanism of action of microtubule-stabilizing anticancer agents. Science, 2013. 339(6119): p. 587-590.
18. Rao, S., et al., Characterization of the Taxol Binding Site on the Microtubule: IDENTIFICATION OF Arg282 IN β-TUBULIN AS THE SITE OF PHOTOINCORPORATION OF A 7-BENZOPHENONE ANALOGUE OF TAXOL. Journal of Biological Chemistry, 1999. 274(53): p. 37990-37994.
19. Li, Y., et al., Conformation of Microtubule-Bound Paclitaxel Determined by Fluorescence Spectroscopy and REDOR NMR. Biochemistry, 2000. 39(2): p. 281-291.
20. Snyder, J.P., et al., The binding conformation of Taxol in β-tubulin: A model based on electron crystallographic density. Proceedings of the National Academy of Sciences, 2001. 98(9): p. 5312-5316.